# brain-specific serine protease 4
KEGG ortholog K09626
Symbol: PRSS22, BSSP4
EC: 3.4.21.-

## Genes in model organisms
- Homo sapiens (human): PRSS22
- Mus musculus (house mouse): Prss22
- Rattus norvegicus (rat): Prss22
